MNXR108404: biotin:CoA ligase (AMP-forming)

Reaction: biotinyl-5'-AMP + CoA = H(+) + AMP + biotinyl-CoA
Mass and charge balanced.
Compounds:
- biotinyl-5'-AMP (MNXM1104306; chebi:62414), C20H27N7O9PS, charge -1, SMILES NC1=NC=NC2=C1N=CN2[C@@H]1O[C@H](COP(=O)([O-])OC(=O)CCCC[C@@H]2SC[C@@H]3NC(=O)N[C@@H]32)[C@@H](O)[C@H]1O
- CoA (MNXM727276; chebi:57287), C21H32N7O16P3S, charge -4, SMILES CC(C)(COP(=O)([O-])OP(=O)([O-])OC[C@H]1O[C@@H](N2C=NC3=C2N=CN=C3N)[C@H](O)[C@@H]1OP(=O)([O-])[O-])[C@@H](O)C(=O)NCCC(=O)NCCS
- H(+) (MNXM1; mnx:PROTON), H, charge 1, SMILES [H+]
- AMP (MNXM728294; chebi:456215), C10H12N5O7P, charge -2, SMILES NC1=NC=NC2=C1N=CN2[C@@H]1O[C@H](COP(=O)([O-])[O-])[C@@H](O)[C@H]1O
- biotinyl-CoA (MNXM734727; chebi:57370), C31H46N9O18P3S2, charge -4, SMILES CC(C)(COP(=O)([O-])OP(=O)([O-])OC[C@H]1O[C@@H](N2C=NC3=C2N=CN=C3N)[C@H](O)[C@@H]1OP(=O)([O-])[O-])[C@@H](O)C(=O)NCCC(=O)NCCSC(=O)CCCC[C@@H]1SC[C@@H]2NC(=O)N[C@@H]21
EC numbers: 6.2.1.11 (biotin--CoA ligase)

The same reaction in each source database:
- KEGG R03762 (biotin:CoA ligase (AMP-forming); biotinyl-5'-AMP:CoA biotinyltransferase): Biotinyl-5'-AMP + CoA <=> AMP + Biotinyl-CoA
- ModelSEED rxn02669 (biotin:CoA ligase (AMP-forming); Biotinyl-5'-AMP:CoA ligase (AMP-forming); R03762; biotinyl-5'-AMP:CoA biotinyltransferase): CoA + Biotinyl-5-AMP = AMP + H+ + Biotinyl-CoA
